Manganese
Bovinae, Comparative Toxicogenomics Database, MeSH D008345

Manganese affects the activity of protein:
- ARG1 (PMID 17252946)
